microRNA: hsa-miR-1268b
Species: Homo sapiens
Database: miRTarBase
Content: experimentally tested microRNA to target interactions; genes are those of the organism named

Weak evidence from HITS-CLIP, PMID 19536157 (2):
RETSAT, TMEM175

Weak evidence from HITS-CLIP, PMID 23313552 (8):
EIF5A2, NKRF, PRKCA, PTPRF, SCAMP3, SCARF1, SLC25A33, ZNF154

Weak evidence from HITS-CLIP, PMID 23706177 (1):
BLOC1S3

Weak evidence from HITS-CLIP, PMID 23824327 (12):
TLN1, RESF1, SELPLG, RPL37A, ERO1A, PDE6B, EPB41, OR7D2, GMPS, RAET1E, FRMPD4, MSANTD4

Weak evidence from PAR-CLIP, PMID 20371350 (3):
- CERS1 (ceramide synthase 1)
- FAM228A (family with sequence similarity 228 member A)
- TRIM29 (tripartite motif containing 29)

Weak evidence from PAR-CLIP, PMID 21572407 (2):
DHCR7, EVI5L

Weak evidence from PAR-CLIP, PMID 22012620 (2):
TRIM72 NOM1

Weak evidence from PAR-CLIP, PMID 22291592 (1):
ZNF641

Weak evidence from PAR-CLIP, PMID 23446348 (2):
- DNAJC10 (DnaJ heat shock protein family (Hsp40) member C10)
- SGPL1 (sphingosine-1-phosphate lyase 1)

Weak evidence from PAR-CLIP, PMID 23592263 (6):
AIP, FAM234A, MAPK1, QSOX2, WDR81, WWP2

Weak evidence from PAR-CLIP, PMID 24398324 (1):
- BARX1 (BARX homeobox 1)

Weak evidence from PAR-CLIP, PMID 26701625 (6):
CACNA1H, CDC25B, HRAS, MAFK, TBL3, TOMM40

Weak evidence from PAR-CLIP, PMID 27292025 (2):
NDST3, RAP1A
